SynGO synapse annotation of Vamp2
Organism: Rattus norvegicus
Type: Gene Ontology causal activity model
Rationale: The authors used purified synaptic vesicles isolated from rat cerebral cortex and investigated the effect of treatment with tetanus and botulinum neurotoxins on them. They observed that both tetanus and botulinum neurotoxin B are able to cleave Vamp2 (Fig. 1). Also, they reported that neurotransmitter release is inhibited by injection of tetanus toxin to Aplysia (Fig.4). This inhibition can be delayed by injection of a peptide that contains the cleavage site of tetanus toxin.. Experimental description: To provide direct evidence that tetanus (TeTx) and botulinum (BoNT) toxins are zinc proteases and to identify their intracellular target(s) we used highly purified small synaptic vesicles from rat cerebral cortex. 5/2/2018 Pim Fig.4 is in Aplysia neurons, but using addition of a rat Vesicle-associated membrane protein 2 (Vamp2) peptide (see Fig.3).
Gene products: Vamp2

Annotated activities:
1. activity of Vamp2 [cell fractionation, cell-based assay, cell-free assay, electrophysiology assay, immunodetection assay, over expression analysis, qualitative western immunoblotting: PMID 1331807]
   part of: synaptic vesicle exocytosis (occurs in cerebral cortex) [PMID 1331807]